Pathway figure: Schematic representation of the proposed mechanism of Cthrc1 suppression of TGFB signaling
Paper: Treatment of Cholestatic Fibrosis by Altering Gene Expression of Cthrc1: Implications for Autoimmune and non-Autoimmune Liver Disease. Zhaolian Bian, et al. J Autoimmun. ;63:76-87. PMC4644665, F8

Caption: Schematic representation of the proposed mechanism of Cthrc1 suppression of TGF-β signaling. Cthrc1 is induced by the TGF-β1/phospho-Smad3 signaling pathway, and thence accelerates degradation of phospho-Smad3 via proteasome pathway, thus forming a negative feedback loop, which inhibits synthesis of pro-fibrotic genes.
